A drug

## Properties
- Formula: C19H21N3O5
- Exact mass: 371.1481
- Mol weight: 371.39

## Efficacy
- Antihypertensive, Bronchodilator, Vasodilator, Calcium channel blocker

## Targets
- CACNA1-L

## Pathways of the targets
- Calcium signaling pathway (hsa04020)
- cAMP signaling pathway (hsa04024)
- Cardiac muscle contraction (hsa04260)
- Adrenergic signaling in cardiomyocytes (hsa04261)
- Vascular smooth muscle contraction (hsa04270)

## Class
- Cardiovascular agent
- DG01575  Calcium channel blocker
- DG01496  Calcium channel L type blocker
- DG03231  Antihypertensive
- DG01928  Dihydropyridine calcium channel blocker

Name of this drug: Darodipine (USAN/INN)
KEGG drug D03655

## Classification
- Drug groups > Cardiovascular agent > DG01575  Calcium channel blocker > DG01496  Calcium channel L type blocker
- Drug groups > Cardiovascular agent > DG03231  Antihypertensive > DG01928  Dihydropyridine calcium channel blocker
- Target-based classification of drugs > Ion channels > Voltage-gated ion channels > Calcium channels > CACNA1-L

## Comment
- Dihydropyridine derivative

## Cross-references
- CAS: 72803-02-2
- PubChem: 17397752
- LigandBox: D03655
- NIKKAJI: J22.967I
